Relations of Homo sapiens B3GNT4 in Comparative Toxicogenomics Database, through Pathway Commons
Pathway Commons computed the links between genes from records about chemicals. Many just mean that two genes share a chemical or a treatment in the cited papers.

B3GNT4 changes the state of CASP1 [PMID 18403674, 18604214, 23263486]; CCL2 [PMID 19158351, 23263486]; IL1B [PMID 18403674, 18604214, 21051542, 23263486, 36850003]; IL1RN [PMID 23263486, 36850003]; IL6 [PMID 23263486, 36850003]; PARP1 [PMID 23263486, 31152818]; PYCARD [PMID 23263486, 29960001]; TGFB1 [PMID 23263486, 27542954].
B3GNT4 controls production of 7,9-dihydro-1H-purine-2,6,8(3H)-trione [PMID 23263486].
B3GNT4 is affected by Licochalcone B [PMID 33647349]; N(alpha)-methyl-L-tryptophan [PMID 31054353]; Resveratrol [PMID 23557933]; Rosiglitazone [PMID 16982809]; acrylamide [PMID 32763439]; aflatoxin B1 [PMID 30157460]; amphotericin B [PMID 28534445]; benzo[a]pyrene [PMID 27901495, 30157460]; dioxygen [PMID 24403227].